Drug targets

Organism: Plasmodium falciparum 3D7
Source: Malaria Parasite Metabolic Pathways (MPMP)

Category: Drug > Mode of action

Proteins in the map:
- PF3D7_1314200: telomerase reverse transcriptase
- PF3D7_1332600: DNA-(apurinic or apyrimidinic site) lyase 1
- PF3D7_1362500
- PF3D7_1365600: DNA topoisomerase 6 subunit b, putative
- PF3D7_0513600
- PF3D7_0807100: parasite specific helicase 3
- PF3D7_0925700: histone deacetylase 1
- PF3D7_0219500: pseudouridine synthase, putative
- PF3D7_1429400: rRNA (adenosine-2'-O-)-methyltransferase, putative
- PF3D7_1227900: RNA pseudouridylate synthase, putative
- PF3D7_1308900: mRNA-decapping enzyme 2, putative
- PF3D7_0322100: mRNA-capping enzyme subunit beta
- PF3D7_1412600: deoxyhypusine synthase
- PF3D7_1313200: methionyl-tRNA formyltransferase, putative
- PF3D7_1218600: arginine-tRNA ligase; arginyl-tRNA synthetase
- PF3D7_0815300: FAD-dependent monooxygenase, putative
- PF3D7_0924000: patatin-like phospholipase, putative
- PF3D7_0709700: monoglyceride lipase
- PF3D7_1401500: esterase, putative
- PF3D7_0720400: ferrodoxin reductase-like protein
- PF3D7_1122800: calcium-dependent protein kinase 6
- PF3D7_1123100: calcium-dependent protein kinase 7
- PF3D7_1349300
- PF3D7_1331000: protein kinase, putative
- PF3D7_0704500: serine/threonine protein kinase, putative
- PF3D7_1414500: atypical protein kinase, ABC-1 family, putative
- PF3D7_1464600: serine/threonine protein phosphatase uis2, putative
- PF3D7_1440200: stromal-processing peptidase, putative
- PF3D7_1002800: DnaJ protein, putative
- PF3D7_1008000: histone deacetylase 2
- PF3D7_1472200: histone deacetylase, putative
- PF3D7_1435300: glutamate synthase [NADH], putative
- PF3D7_0802000: glutamate dehydrogenase, putative
- PF3D7_0405700: lysine decarboxylase, putative
- PF3D7_1450600: S-adenosylmethionine-dependent methyltransferase, putative
- PF3D7_0520900: S-adenosyl-L-homocysteine hydrolase adenosylhomocysteinase
- PF3D7_1033100: S-adenosylmethionine decarboxylase/ornithine decarboxylase
- PF3D7_0801800: mannose-6-phosphate isomerase, putative
- PF3D7_1342800
- PF3D7_1426700: phosphoenolpyruvate carboxylase
- PF3D7_1444800: fructose-bisphosphate aldolase
- PF3D7_1012400: hypoxanthine-guanine phosphoribosyltransferase
- PF3D7_1113700: glyoxalase I
- PF3D7_0624000: hexokinase
- PF3D7_1205700: targeted glyoxalase II
- PF3D7_1021600: deoxyribose-phosphate aldolase, putative
- PF3D7_1364600: aldehyde reductase, putative
- PF3D7_1124500: pyruvate dehydrogenase E1 component subunit alpha
- PF3D7_1446400: pyruvate dehydrogenase E1 component subunit beta
- PF3D7_1020800: dihydrolipoamide acyltransferase component E2
- PF3D7_0104400
- PF3D7_1212500: glycerol-3-phosphate 1-O-acyltransferase
- PF3D7_1427100: lipase, putative
- PF3D7_0211400: beta-ketoacyl-ACP synthase III oxoacyl-ACP synthase FABH
- PF3D7_1308200: carbamoyl phosphate synthetase
- PF3D7_0615100: enoyl-acyl carrier reductase
- PF3D7_1147500: protein farnesyltransferase subunit beta
- PF3D7_0920800: inosine-5'-monophosphate dehydrogenase
- PF3D7_0702200: lysophospholipase lpl20
- PF3D7_1476800: lysophospholipase, putative
- PF3D7_1476700: lysophospholipase lpl1, lpl1
- PF3D7_1238600: sphingomyelin phosphodiesterase
- PF3D7_0919600: dolichyl-diphosphooligosaccharide--protein glycosyltransferase subunit wbp1, putative
- PF3D7_0520500: phosphomethylpyrimidine kinase, putative
- PF3D7_1315600: CDP-diacylglycerol--inositol 3-phosphatidyltransferase phosphatidylinositol synthase
- PF3D7_1017200: enoyl-CoA hydratase-related protein, putative
- PF3D7_1323000: beta-hydroxyacyl-ACP dehydratase
- PF3D7_0705500
- PF3D7_0511800: inositol-3-phosphate synthase
- PF3D7_0110600: phosphatidylinositol-4-phosphate 5-kinase
- PF3D7_1015800: ribonucleoside-diphosphate reductase small chain, putative
- PF3D7_1437200: ribonucleoside-diphosphate reductase large subunit, putative
- PF3D7_1405600: ribonucleoside-diphosphate reductase small chain, putative
- PF3D7_0513300
- PF3D7_1251300: thymidylate kinase
- PF3D7_0717900
- PF3D7_0823600: lipoate-protein ligase B, FTO
- PF3D7_0918900: gamma-glutamylcysteine synthetase
- PF3D7_0923800
- PF3D7_0303700: lipoamide acyltransferase component of branched-chain alpha-keto acid dehydrogenase complex
- PF3D7_1419800: glutathione reductase
- PF3D7_1212000: glutathione peroxidase-like thioredoxin peroxidase
- PF3D7_0810800: hydroxymethyldihydropterin pyrophosphokinase-dihydropteroate synthase
- PF3D7_0621200: pyridoxine biosynthesis protein PDX1
- PF3D7_0623000: chorismate synthase
- PF3D7_0417200
- PF3D7_0629100
- PF3D7_0607500
- PF3D7_0616000: pyridoxal kinase
- PF3D7_1239600
- PF3D7_1015000: FAD synthetase, putative
- PF3D7_0320500: nicotinamidase, putative
- PF3D7_1479000: acyl-CoA synthetase
- PF3D7_0215300: acyl-CoA synthetase
- PF3D7_1142400: coproporphyrinogen-III oxidase HemF
- PF3D7_1364900
- PF3D7_1446800: heme detoxification protein
- PF3D7_1022800: 4-hydroxy-3-methylbut-2-en-1-yl diphosphate synthase (ferredoxin), putative
- PF3D7_0927300: fumarate hydratase
- PF3D7_0915000
- PF3D7_1212800: succinate dehydrogenase [ubiquinone] iron-sulfur subunit, mitochondrial
- PF3D7_1034400: flavoprotein subunit of succinate dehydrogenase
- PF3D7_0609400: mitochondrial cardiolipin synthase, putative
- PF3D7_1345700: isocitrate dehydrogenase [NADP], mitochondrial
- PF3D7_0603300: dihydroorotate dehydrogenase
- PF3D7_1367500: NADH-cytochrome b5 reductase, putative
- PF3D7_1022500
- PF3D7_0815900: dihydrolipoyl dehydrogenase, apicoplast
- PF3D7_1232200: dihydrolipoyl dehydrogenase, mitochondrial
- PF3D7_1342100: aconitate hydratase
- PF3D7_0713400: GPCR-like receptor sr25; serpentine receptor SR25
- PF3D7_0204700: Sugar transporter
- PF3D7_1347200: nucleoside transporter 1, NT1
- PF3D7_0824400: nucleoside transporter 2, NT2
- PF3D7_1469400: nucleoside transporter 3, putative, NT3
- PF3D7_1107900
- PF3D7_1303500
- PF3D7_0916000: major facilitator superfamily domain-containing protein, MFS2
- PF3D7_0515700: glideosome-associated protein 40, putative
- PF3D7_0920500: ADP-ribosylation factor, putative
